Transport, Outer Membrane Porin in Escherichia coli str. K-12 substr. W3110 (part 1 of 2)
Subsystem of iY75_1357, a genome-scale metabolic model of Escherichia coli str. K-12 substr. W3110. It holds 271 reactions and 7 genes.

1. 4-aminobutyrate transport via diffusion (extracellular to periplasm) (ABUTtex)
   4-Aminobutanoate [extracellular space] <-> 4-Aminobutanoate [periplasm]
   Genes: Y7U_RS01230 or Y7U_RS04825 or Y7U_RS07240 or Y7U_RS11575
   Rhea 35035, 35036; MetaNetX MNXR94993

2. Phenethylacetaldehyde transport via diffusion (extracellular to periplasm) (PACALDtex)
   Phenylacetaldehyde [extracellular space] <-> Phenylacetaldehyde [periplasm]
   Genes: Y7U_RS01230 or Y7U_RS04825 or Y7U_RS07240 or Y7U_RS11575
   MetaNetX MNXR102312

3. L-histidine transport via diffusion (extracellular to periplasm) (HIStex)
   L-Histidine [extracellular space] <-> L-Histidine [periplasm]
   Genes: Y7U_RS01230 or Y7U_RS04825 or Y7U_RS07240 or Y7U_RS11575
   MetaNetX MNXR100649

4. Uracil transport via diffusion (extracellular to periplasm) (URAtex)
   Uracil [extracellular space] <-> Uracil [periplasm]
   Genes: Y7U_RS01230 or Y7U_RS04825 or Y7U_RS07240 or Y7U_RS11575
   Rhea 27320, 28622; MetaNetX MNXR105147

5. Urea transport via diffusion (extracellular to periplasm) (UREAtex)
   Urea [extracellular space] <-> Urea [periplasm]
   Genes: Y7U_RS01230 or Y7U_RS04825 or Y7U_RS07240 or Y7U_RS11575
   Rhea 32802, 32799; MetaNetX MNXR105156

6. L-homoserine transport via diffusion (extracellular to periplasm) (HOMtex)
   L-Homoserine [extracellular space] <-> L-Homoserine [periplasm]
   Genes: Y7U_RS01230 or Y7U_RS04825 or Y7U_RS07240 or Y7U_RS11575
   MetaNetX MNXR100678

7. Acetoacetate transport via diffusion (extracellular to periplasm) (ACACtex)
   Acetoacetate [extracellular space] <-> Acetoacetate [periplasm]
   Genes: Y7U_RS01230 or Y7U_RS04825 or Y7U_RS07240 or Y7U_RS11575
   Rhea 29753, 29752; MetaNetX MNXR95208

8. Acetaldehyde transport via diffusion (extracellular to periplasm) (ACALDtex)
   Acetaldehyde [extracellular space] <-> Acetaldehyde [periplasm]
   Genes: Y7U_RS01230 or Y7U_RS04825 or Y7U_RS07240 or Y7U_RS11575
   MetaNetX MNXR95212

9. DIMP transport via diffusion (extracellular to periplasm) (DIMPtex)
   DIMP C10H12N4O7P [extracellular space] <-> DIMP C10H12N4O7P [periplasm]
   Genes: Y7U_RS01230 or Y7U_RS04825 or Y7U_RS07240 or Y7U_RS11575
   MetaNetX MNXR97463

10. L-valine transport via diffusion (extracellular to periplasm) (VALtex)
   L-Valine [extracellular space] <-> L-Valine [periplasm]
   Genes: Y7U_RS01230 or Y7U_RS04825 or Y7U_RS07240 or Y7U_RS11575
   Rhea 29706, 29703; MetaNetX MNXR105190

11. Dimethyl sulfoxide transport via diffusion (extracellular to periplasm) (DMSOtex)
   Dimethyl sulfoxide [extracellular space] <-> Dimethyl sulfoxide [periplasm]
   Genes: Y7U_RS01230 or Y7U_RS04825 or Y7U_RS07240 or Y7U_RS11575
   Rhea 29700, 29701; MetaNetX MNXR97533

12. N-Acetyl-D-glucosamine transport via diffusion (extracellular to periplasm) (ACGAtex)
   N-Acetyl-D-glucosamine [extracellular space] <-> N-Acetyl-D-glucosamine [periplasm]
   Genes: Y7U_RS01230 or Y7U_RS04825 or Y7U_RS07240 or Y7U_RS11575
   MetaNetX MNXR95252

13. Dimethyl sulfide transport via diffusion (extracellular to periplasm) (DMStex)
   Dimethyl sulfide [extracellular space] <-> Dimethyl sulfide [periplasm]
   Genes: Y7U_RS01230 or Y7U_RS04825 or Y7U_RS07240 or Y7U_RS11575
   MetaNetX MNXR97534

14. Hypoxanthine transport via diffusion (extracellular to periplasm) (HYXNtex)
   Hypoxanthine [extracellular space] <-> Hypoxanthine [periplasm]
   Genes: Y7U_RS01230 or Y7U_RS04825 or Y7U_RS07240 or Y7U_RS11575
   MetaNetX MNXR100749

15. 3-(3-hydroxyphenyl)propionate transport via diffusion (extracellular to periplasm) (HPPPNtex)
   3-(3-hydroxy-phenyl)propionate [extracellular space] <-> 3-(3-hydroxy-phenyl)propionate [periplasm]
   Genes: Y7U_RS04825 or Y7U_RS07240 or Y7U_RS11575 or Y7U_RS01230
   MetaNetX MNXR100697

16. Deoxyinosine transport via diffusion (extracellular to periplasm) (DINStex)
   Deoxyinosine [extracellular space] <-> Deoxyinosine [periplasm]
   Genes: Y7U_RS01230 or Y7U_RS04825 or Y7U_RS07240 or Y7U_RS11575
   MetaNetX MNXR97466

17. N-acetyl-D-galactosamine 1-phosphate transport via diffusion (extracellular to periplasm) (ACGAL1Ptex)
   N-Acetyl-D-galactosamine 1-phosphate [extracellular space] <-> N-Acetyl-D-galactosamine 1-phosphate [periplasm]
   Genes: Y7U_RS01230 or Y7U_RS04825 or Y7U_RS07240 or Y7U_RS11575
   MetaNetX MNXR95234

18. N-acetyl-D-galactosamine transport via diffusion (extracellular to periplasm) (ACGALtex)
   N-Acetyl-D-galactosamine [extracellular space] <-> N-Acetyl-D-galactosamine [periplasm]
   Genes: Y7U_RS01230 or Y7U_RS04825 or Y7U_RS07240 or Y7U_RS11575
   MetaNetX MNXR95244

19. Hexanoate transport via diffusion (extracellular to periplasm) (HXAtex)
   Hexanoate (n-C6:0) [extracellular space] <-> Hexanoate (n-C6:0) [periplasm]
   Genes: Y7U_RS11575 or Y7U_RS01230 or Y7U_RS04825 or Y7U_RS07240
   MetaNetX MNXR100750

20. Xanthine transport via diffusion (extracellular to periplasm) (XANtex)
   Xanthine [extracellular space] <-> Xanthine [periplasm]
   Genes: Y7U_RS01230 or Y7U_RS04825 or Y7U_RS07240 or Y7U_RS11575
   MetaNetX MNXR105226

21. Proton transport via diffusion (extracellular to periplasm) (Htex)
   H+ [extracellular space] <-> H+ [periplasm]
   Genes: Y7U_RS04825 or Y7U_RS07240 or Y7U_RS11575 or Y7U_RS01230
   Rhea 34980, 34981; MetaNetX MNXR100765

22. Dopamine transport via diffusion (extracellular to periplasm) (DOPAtex)
   Dopamine [extracellular space] <-> Dopamine [periplasm]
   Genes: Y7U_RS01230 or Y7U_RS04825 or Y7U_RS07240 or Y7U_RS11575
   MetaNetX MNXR97758

23. Doxorubicin transport via diffusion (extracellular to periplasm) (DOXRBCNtex)
   Doxorubicin [extracellular space] <-> Doxorubicin [periplasm]
   Genes: Y7U_RS07240 or Y7U_RS11575 or Y7U_RS04825 or Y7U_RS01230
   Rhea 35079, 35081; MetaNetX MNXR97760

24. XMP transport via diffusion (extracellular to periplasm) (XMPtex)
   Xanthosine 5'-phosphate [extracellular space] <-> Xanthosine 5'-phosphate [periplasm]
   Genes: Y7U_RS01230 or Y7U_RS04825 or Y7U_RS07240 or Y7U_RS11575
   MetaNetX MNXR105231

25. N-acetyl-D-glucosamine 1-phosphate transport via diffusion (extracellular to periplasm) (ACGAM1Ptex)
   N-Acetyl-D-glucosamine 1-phosphate [extracellular space] <-> N-Acetyl-D-glucosamine 1-phosphate [periplasm]
   Genes: Y7U_RS01230 or Y7U_RS04825 or Y7U_RS07240 or Y7U_RS11575
   MetaNetX MNXR95246

26. Xanthosine transport via diffusion (extracellular to periplasm) (XTSNtex)
   Xanthosine [extracellular space] <-> Xanthosine [periplasm]
   Genes: Y7U_RS01230 or Y7U_RS04825 or Y7U_RS07240 or Y7U_RS11575
   MetaNetX MNXR105247

27. N-acetyl-D-mannosamine transport via diffusion (extracellular to periplasm) (ACMANAtex)
   N-Acetyl-D-mannosamine [extracellular space] <-> N-Acetyl-D-mannosamine [periplasm]
   Genes: Y7U_RS01230 or Y7U_RS04825 or Y7U_RS07240 or Y7U_RS11575
   MetaNetX MNXR95277

28. Phenethylamine transport via diffusion (extracellular to periplasm) (PEAMNtex)
   Phenethylamine [extracellular space] <-> Phenethylamine [periplasm]
   Genes: Y7U_RS01230 or Y7U_RS04825 or Y7U_RS07240 or Y7U_RS11575
   Rhea 29745, 29744; MetaNetX MNXR102462

29. N-acetylmuramate transport via diffusion (extracellular to periplasm) (ACMUMtex)
   N-Acetylmuramate [extracellular space] -> N-Acetylmuramate [periplasm]
   Genes: Y7U_RS01230 or Y7U_RS04825 or Y7U_RS07240 or Y7U_RS11575
   MetaNetX MNXR95279

30. L-xylulose transport via diffusion (extracellular to periplasm) (XYLUtex)
   L-Xylulose [extracellular space] <-> L-Xylulose [periplasm]
   Genes: Y7U_RS01230 or Y7U_RS04825 or Y7U_RS07240 or Y7U_RS11575
   MetaNetX MNXR138931

31. D-xylose transport via diffusion (extracellular to periplasm) (XYLtex)
   D-Xylose [extracellular space] <-> D-Xylose [periplasm]
   Genes: Y7U_RS01230 or Y7U_RS04825 or Y7U_RS07240 or Y7U_RS11575
   MetaNetX MNXR105270

32. Allantoin transport via diffusion (extracellular to periplasm) (ALLTNtex)
   Allantoin [extracellular space] <-> Allantoin [periplasm]
   Genes: Y7U_RS01230 or Y7U_RS04825 or Y7U_RS07240 or Y7U_RS11575
   MetaNetX MNXR95771

33. D-serine transport via diffusion (extracellular to periplasm) (DSERtex)
   D-Serine [extracellular space] <-> D-Serine [periplasm]
   Genes: Y7U_RS01230 or Y7U_RS04825 or Y7U_RS07240 or Y7U_RS11575
   Rhea 29457, 29456; MetaNetX MNXR97799

34. Zinc (Zn+2) transport via diffusion (extracellular to periplasm) (Zn2tex)
   Zinc [extracellular space] <-> Zinc [periplasm]
   Genes: Y7U_RS01230 or Y7U_RS04825 or Y7U_RS07240 or Y7U_RS11575
   Rhea 29353, 29351; MetaNetX MNXR105280

35. L-idonate transport via diffusion (extracellular to periplasm) (IDONtex)
   L-Idonate [extracellular space] <-> L-Idonate [periplasm]
   Genes: Y7U_RS01230 or Y7U_RS04825 or Y7U_RS07240 or Y7U_RS11575
   MetaNetX MNXR100804

36. DTMP transport via diffusion (extracellular to periplasm) (DTMPtex)
   DTMP [extracellular space] <-> DTMP [periplasm]
   Genes: Y7U_RS01230 or Y7U_RS04825 or Y7U_RS07240 or Y7U_RS11575
   MetaNetX MNXR97806

37. DUMP transport via diffusion (extracellular to periplasm) (DUMPtex)
   DUMP [extracellular space] <-> DUMP [periplasm]
   Genes: Y7U_RS01230 or Y7U_RS04825 or Y7U_RS07240 or Y7U_RS11575
   MetaNetX MNXR97813

38. L-isoleucine transport via diffusion (extracellular to periplasm) (ILEtex)
   L-Isoleucine [extracellular space] <-> L-Isoleucine [periplasm]
   Genes: Y7U_RS01230 or Y7U_RS04825 or Y7U_RS07240 or Y7U_RS11575
   MetaNetX MNXR100824

39. Allose transport via diffusion (extracellular to periplasm) (ALLtex)
   D-Allose [extracellular space] <-> D-Allose [periplasm]
   Genes: Y7U_RS01230 or Y7U_RS04825 or Y7U_RS07240 or Y7U_RS11575
   MetaNetX MNXR95776

40. Iron (II) transport via diffusion (extracellular to periplasm) (FE2tex)
   Fe2+ [extracellular space] <-> Fe2+ [periplasm]
   Genes: Y7U_RS01230 or Y7U_RS04825 or Y7U_RS07240 or Y7U_RS11575
   Rhea 28488, 28487; MetaNetX MNXR99505

41. 3-phenylpropionate transport via diffusion (extracellular to periplasm) (PPPNtex)
   Phenylpropanoate [extracellular space] <-> Phenylpropanoate [periplasm]
   Genes: Y7U_RS01230 or Y7U_RS04825 or Y7U_RS07240 or Y7U_RS11575
   Rhea 29748, 29750; MetaNetX MNXR103136

42. Phosphonate transport via diffusion (extracellular to periplasm) (PPTtex)
   Phosphonate [extracellular space] <-> Phosphonate [periplasm]
   Genes: Y7U_RS01230 or Y7U_RS04825 or Y7U_RS07240 or Y7U_RS11575
   MetaNetX MNXR103151

43. AMP transport via diffusion (extracellular to periplasm) (AMPtex)
   AMP [extracellular space] <-> AMP [periplasm]
   Genes: Y7U_RS11575 or Y7U_RS04825 or Y7U_RS07240 or Y7U_RS01230
   MetaNetX MNXR95830

44. IMP transport via diffusion (extracellular to periplasm) (IMPtex)
   IMP [extracellular space] <-> IMP [periplasm]
   Genes: Y7U_RS01230 or Y7U_RS04825 or Y7U_RS07240 or Y7U_RS11575
   MetaNetX MNXR100831

45. Indole transport via diffusion (extracellular to periplasm) (INDOLEtex)
   Indole [extracellular space] <-> Indole [periplasm]
   Genes: Y7U_RS01230 or Y7U_RS04825 or Y7U_RS07240 or Y7U_RS11575
   MetaNetX MNXR100836

46. Inositol transport via diffusion (extracellular to periplasm) (INSTtex)
   Myo-Inositol [extracellular space] <-> Myo-Inositol [periplasm]
   Genes: Y7U_RS01230 or Y7U_RS04825 or Y7U_RS07240 or Y7U_RS11575
   Rhea 32867, 32869; MetaNetX MNXR100848

47. GlcNAc-anhMurNAc transport via diffusion (extracellular to periplasm) (ANHGMtex)
   N-Acetyl-D-glucosamine(anhydrous)N-Acetylmuramic acid [extracellular space] <-> N-Acetyl-D-glucosamine(anhydrous)N-Acetylmuramic acid [periplasm]
   Genes: Y7U_RS01230 or Y7U_RS04825 or Y7U_RS07240 or Y7U_RS11575
   MetaNetX MNXR95839

48. L-Prolinylglycine transport via diffusion (extracellular to periplasm) (PROGLYtex)
   L-Prolinylglycine [extracellular space] <-> L-Prolinylglycine [periplasm]
   Genes: Y7U_RS01230 or Y7U_RS04825 or Y7U_RS07240 or Y7U_RS11575
   MetaNetX MNXR103191

49. O-Acetyl-L-serine transport via diffusion (extracellular to periplasm) (ACSERtex)
   O-Acetyl-L-serine [extracellular space] <-> O-Acetyl-L-serine [periplasm]
   Genes: Y7U_RS07240 or Y7U_RS11575 or Y7U_RS01230 or Y7U_RS04825
   Rhea 29659, 29660; MetaNetX MNXR95416

50. Acetate transport via diffusion (extracellular to periplasm) (ACtex)
   Acetate [extracellular space] <-> Acetate [periplasm]
   Genes: Y7U_RS01230 or Y7U_RS04825 or Y7U_RS07240 or Y7U_RS11575
   Rhea 27817, 27814; MetaNetX MNXR95431

51. Isethionate transport via diffusion (extracellular to periplasm) (ISETACtex)
   Isethionic acid [extracellular space] <-> Isethionic acid [periplasm]
   Genes: Y7U_RS01230 or Y7U_RS04825 or Y7U_RS07240 or Y7U_RS11575
   MetaNetX MNXR100881

52. Adenine transport via diffusion (extracellular to periplasm) (ADEtex)
   Adenine [extracellular space] <-> Adenine [periplasm]
   Genes: Y7U_RS01230 or Y7U_RS04825 or Y7U_RS07240 or Y7U_RS11575
   MetaNetX MNXR95445

53. Iron (III) transport via diffusion (extracellular to periplasm) (FE3tex)
   Iron (Fe3+) [extracellular space] <-> Iron (Fe3+) [periplasm]
   Genes: Y7U_RS01230 or Y7U_RS04825 or Y7U_RS07240 or Y7U_RS11575
   Rhea 34973, 34972; MetaNetX MNXR99522

54. Potassium transport via diffusion (extracellular to periplasm) (Ktex)
   Potassium [extracellular space] <-> Potassium [periplasm]
   Genes: Y7U_RS01230 or Y7U_RS04825 or Y7U_RS07240 or Y7U_RS11575
   Rhea 29463, 29464; MetaNetX MNXR100950

55. L-lactate transport via diffusion (extracellular to periplasm) (L_LACtex)
   L-Lactate [extracellular space] <-> L-Lactate [periplasm]
   Genes: Y7U_RS04825 or Y7U_RS07240 or Y7U_RS11575 or Y7U_RS01230
   Rhea 34989, 34988; MetaNetX MNXR100999

56. L-phenylalanine transport via diffusion (extracellular to periplasm) (PHEtex)
   L-Phenylalanine [extracellular space] <-> L-Phenylalanine [periplasm]
   Genes: Y7U_RS01230 or Y7U_RS04825 or Y7U_RS07240 or Y7U_RS11575
   Rhea 27952, 27951; MetaNetX MNXR102637

57. Phosphate transport via diffusion (extracellular to periplasm) (PItex)
   Phosphate [extracellular space] <-> Phosphate [periplasm]
   Genes: Y7U_RS01230 or Y7U_RS04825 or Y7U_RS07240 or Y7U_RS11575
   Rhea 32824, 32826; MetaNetX MNXR102871

58. L-alanyl-D-glutamate transport via diffusion (extracellular to periplasm) (LALADGLUtex)
   L-alanine-D-glutamate [extracellular space] <-> L-alanine-D-glutamate [periplasm]
   Genes: Y7U_RS11575 or Y7U_RS07240 or Y7U_RS01230 or Y7U_RS04825
   Rhea 35127, 35128; MetaNetX MNXR101003

59. L-alanyl-L-glutamate transport via diffusion (extracellular to periplasm) (LALALGLUtex)
   L-alanine-L-glutamate [extracellular space] <-> L-alanine-L-glutamate [periplasm]
   Genes: Y7U_RS11575 or Y7U_RS07240 or Y7U_RS01230 or Y7U_RS04825
   Rhea 35136, 35137; MetaNetX MNXR101005

60. Lactose transport via diffusion (extracellular to periplasm) (LCTStex)
   Lactose [extracellular space] <-> Lactose [periplasm]
   Genes: Y7U_RS01230 or Y7U_RS04825 or Y7U_RS07240 or Y7U_RS11575
   MetaNetX MNXR101027

61. L-lysine transport via diffusion (extracellular to periplasm) (LYStex)
   L-Lysine [extracellular space] <-> L-Lysine [periplasm]
   Genes: Y7U_RS01230 or Y7U_RS04825 or Y7U_RS07240 or Y7U_RS11575
   MetaNetX MNXR101269

62. L-proline transport via diffusion (extracellular to periplasm) (PROtex)
   L-Proline [extracellular space] <-> L-Proline [periplasm]
   Genes: Y7U_RS07240 or Y7U_RS11575 or Y7U_RS01230 or Y7U_RS04825
   MetaNetX MNXR103213

63. L-Lyxose transport via diffusion (extracellular to periplasm) (LYXtex)
   L-Lyxose [extracellular space] <-> L-Lyxose [periplasm]
   Genes: Y7U_RS01230 or Y7U_RS04825 or Y7U_RS07240 or Y7U_RS11575
   MetaNetX MNXR101272

64. Psicoselysine transporter via diffusion (extracellular) (PSCLYStex)
   Psicoselysine [extracellular space] <-> Psicoselysine [periplasm]
   Genes: Y7U_RS11575 or Y7U_RS07240 or Y7U_RS01230 or Y7U_RS04825
   Rhea 28450, 28453; MetaNetX MNXR103228

65. D-Malate transport via diffusion (extracellular to periplasm) (MALDtex)
   D-Malate [extracellular space] <-> D-Malate [periplasm]
   Genes: Y7U_RS11575 or Y7U_RS07240 or Y7U_RS01230 or Y7U_RS04825
   MetaNetX MNXR101341

66. Phospho-L-serine transport via diffusion (extracellular to periplasm) (PSERtex)
   O-Phospho-L-serine [extracellular space] <-> O-Phospho-L-serine [periplasm]
   Genes: Y7U_RS01230 or Y7U_RS04825 or Y7U_RS07240 or Y7U_RS11575
   MetaNetX MNXR103246

67. Agmatine transport via diffusion (extracellular to periplasm) (AGMtex)
   Agmatine [extracellular space] <-> Agmatine [periplasm]
   Genes: Y7U_RS01230 or Y7U_RS04825 or Y7U_RS07240 or Y7U_RS11575
   MetaNetX MNXR95556

68. Ethanolamine transport via diffusion (extracellular) (ETHAtex)
   Ethanolamine [extracellular space] <-> Ethanolamine [periplasm]
   Genes: Y7U_RS01230 or Y7U_RS04825 or Y7U_RS07240 or Y7U_RS11575
   Rhea 32750, 32749; MetaNetX MNXR97974

69. Ethanesulfonate transport via diffusion (extracellular to periplasm) (ETHSO3tex)
   Ethanesulfonate [extracellular space] <-> Ethanesulfonate [periplasm]
   Genes: Y7U_RS01230 or Y7U_RS04825 or Y7U_RS07240 or Y7U_RS11575
   MetaNetX MNXR97978

70. Ethanol transport via diffusion (extracellular to periplasm) (ETOHtex)
   Ethanol [extracellular space] <-> Ethanol [periplasm]
   Genes: Y7U_RS01230 or Y7U_RS04825 or Y7U_RS07240 or Y7U_RS11575
   Rhea 35269, 35267; MetaNetX MNXR97980

71. Arbutin transport via diffusion (extracellular to periplasm) (ARBTtex)
   Arbutin [extracellular space] -> Arbutin [periplasm]
   Genes: Y7U_RS11575 or Y7U_RS07240 or Y7U_RS01230 or Y7U_RS04825
   Rhea 35024, 35025; MetaNetX MNXR95933

72. Malate transport via diffusion (extracellular to periplasm) (MALtex)
   L-Malate [extracellular space] <-> L-Malate [periplasm]
   Genes: Y7U_RS01230 or Y7U_RS04825 or Y7U_RS07240 or Y7U_RS11575
   MetaNetX MNXR101367

73. L-arabinose transport via diffusion (extracellular to periplasm) (ARBtex)
   L-Arabinose [extracellular space] <-> L-Arabinose [periplasm]
   Genes: Y7U_RS01230 or Y7U_RS04825 or Y7U_RS07240 or Y7U_RS11575
   MetaNetX MNXR95913

74. Mannose 6-phosphate transport via diffusion (extracellular to periplasm) (MAN6Ptex)
   D-Mannose 6-phosphate [extracellular space] <-> D-Mannose 6-phosphate [periplasm]
   Genes: Y7U_RS01230 or Y7U_RS04825 or Y7U_RS07240 or Y7U_RS11575
   MetaNetX MNXR101385

75. Putrescine transport via diffusion (extracellular to periplasm) (PTRCtex)
   Putrescine [extracellular space] <-> Putrescine [periplasm]
   Genes: Y7U_RS01230 or Y7U_RS04825 or Y7U_RS07240 or Y7U_RS11575
   MetaNetX MNXR103339

76. L-leucine transport via diffusion (extracellular to periplasm) (LEUtex)
   L-Leucine [extracellular space] <-> L-Leucine [periplasm]
   Genes: Y7U_RS01230 or Y7U_RS04825 or Y7U_RS07240 or Y7U_RS11575
   MetaNetX MNXR101057

77. Fructose 6-phosphate transport via diffusion (extracellular to periplasm) (F6Ptex)
   D-Fructose 6-phosphate [extracellular space] <-> D-Fructose 6-phosphate [periplasm]
   Genes: Y7U_RS01230 or Y7U_RS04825 or Y7U_RS07240 or Y7U_RS11575
   MetaNetX MNXR99076

78. Alpha-ketoglutarate transport via diffusion (extracellular to periplasm) (AKGtex)
   2-Oxoglutarate [extracellular space] <-> 2-Oxoglutarate [periplasm]
   Genes: Y7U_RS01230 or Y7U_RS04825 or Y7U_RS07240 or Y7U_RS11575
   MetaNetX MNXR95663

79. Lipoate transport via diffusion (extracellular to periplasm) (LIPOtex)
   Lipoate [extracellular space] <-> Lipoate [periplasm]
   Genes: Y7U_RS07240 or Y7U_RS11575 or Y7U_RS04825 or Y7U_RS01230
   Rhea 29755, 29758; MetaNetX MNXR101092

80. D-alanyl-D-alanine (DalaDala) transport via diffusion (extracellular to periplasm) (ALAALAtex)
   D-Alanyl-D-alanine [extracellular space] <-> D-Alanyl-D-alanine [periplasm]
   Genes: Y7U_RS01230 or Y7U_RS04825 or Y7U_RS07240 or Y7U_RS11575
   MetaNetX MNXR95679

81. L-alanine transport via diffusion (extracellular to periplasm) (ALAtex)
   L-Alanine [extracellular space] <-> L-Alanine [periplasm]
   Genes: Y7U_RS01230 or Y7U_RS04825 or Y7U_RS07240 or Y7U_RS11575
   MetaNetX MNXR95706

82. 2-O-alpha-mannosyl-D-glycerate transport via diffusion (extracellular to periplasm) (MANGLYCtex)
   2(alpha-D-Mannosyl)-D-glycerate [extracellular space] <-> 2(alpha-D-Mannosyl)-D-glycerate [periplasm]
   Genes: Y7U_RS01230 or Y7U_RS04825 or Y7U_RS07240 or Y7U_RS11575
   MetaNetX MNXR101395

83. D-arabinose transport via diffusion (extracellular to periplasm) (DARBtex)
   D Arabinose [extracellular space] <-> D Arabinose [periplasm]
   Genes: Y7U_RS01230 or Y7U_RS04825 or Y7U_RS07240 or Y7U_RS11575
   MetaNetX MNXR95912

84. Formate transport via diffusion (extracellular to periplasm) (FORtex)
   Formate [extracellular space] <-> Formate [periplasm]
   Genes: Y7U_RS01230 or Y7U_RS04825 or Y7U_RS07240 or Y7U_RS11575
   Rhea 29681, 29680; MetaNetX MNXR99620

85. Pantothenate transport via diffusion (extracellular to periplasm) (PNTOtex)
   (R)-Pantothenate [extracellular space] <-> (R)-Pantothenate [periplasm]
   Genes: Y7U_RS01230 or Y7U_RS04825 or Y7U_RS07240 or Y7U_RS11575
   Rhea 34978, 34975; MetaNetX MNXR103051

86. Formaldehyde transport via diffusion (extracellular to periplasm) (FALDtex)
   Formaldehyde [extracellular space] <-> Formaldehyde [periplasm]
   Genes: Y7U_RS01230 or Y7U_RS04825 or Y7U_RS07240 or Y7U_RS11575
   MetaNetX MNXR99238

87. Propanal transport via diffusion (extracellular to periplasm) (PPALtex)
   Propanal [extracellular space] <-> Propanal [periplasm]
   Genes: Y7U_RS01230 or Y7U_RS04825 or Y7U_RS07240 or Y7U_RS11575
   MetaNetX MNXR103071

88. Propionate transport via diffusion (PPAtex)
   Propionate (n-C3:0) [extracellular space] <-> Propionate (n-C3:0) [periplasm]
   Genes: Y7U_RS07240 or Y7U_RS04825 or Y7U_RS11575 or Y7U_RS01230
   MetaNetX MNXR103094

89. D-mannose transport via diffusion (extracellular to periplasm) (MANtex)
   D-Mannose [extracellular space] <-> D-Mannose [periplasm]
   Genes: Y7U_RS01230 or Y7U_RS04825 or Y7U_RS07240 or Y7U_RS11575
   MetaNetX MNXR101402

90. L-arginine transport via diffusion (extracellular to periplasm) (ARGtex)
   L-Arginine [extracellular space] <-> L-Arginine [periplasm]
   Genes: Y7U_RS01230 or Y7U_RS04825 or Y7U_RS07240 or Y7U_RS11575
   Rhea 32145, 32143; MetaNetX MNXR95951

91. Pyridoxamine transport via diffusion (extracellular) (PYDAMtex)
   Pyridoxamine [extracellular space] <-> Pyridoxamine [periplasm]
   Genes: Y7U_RS11575 or Y7U_RS04825 or Y7U_RS07240 or Y7U_RS01230
   Rhea 28468, 28467; MetaNetX MNXR103358

92. L-ascorbate transport via diffusion (extracellular to periplasm) (ASCBtex)
   L-Ascorbate [extracellular space] <-> L-Ascorbate [periplasm]
   Genes: Y7U_RS01230 or Y7U_RS04825 or Y7U_RS07240 or Y7U_RS11575
   MetaNetX MNXR138070

93. Fructoselysine transporter via diffusion (extracellular) (FRULYStex)
   Fructoselysine [extracellular space] <-> Fructoselysine [periplasm]
   Genes: Y7U_RS01230 or Y7U_RS04825 or Y7U_RS07240 or Y7U_RS11575
   Rhea 28457, 28455; MetaNetX MNXR99657

94. Pyridoxine transport via diffusion (extracellular) (PYDXNtex)
   Pyridoxine [extracellular space] <-> Pyridoxine [periplasm]
   Genes: Y7U_RS11575 or Y7U_RS04825 or Y7U_RS07240 or Y7U_RS01230
   Rhea 28472, 28470; MetaNetX MNXR103364

95. D-fructuronate transport via diffusion (extracellular) (FRUURtex)
   D-Fructuronate [extracellular space] <-> D-Fructuronate [periplasm]
   Genes: Y7U_RS01230 or Y7U_RS04825 or Y7U_RS07240 or Y7U_RS11575
   MetaNetX MNXR99659

96. Pyridoxal transport via diffusion (extracellular) (PYDXtex)
   Pyridoxal [extracellular space] <-> Pyridoxal [periplasm]
   Genes: Y7U_RS11575 or Y7U_RS04825 or Y7U_RS07240 or Y7U_RS01230
   Rhea 28462, 28465; MetaNetX MNXR103370

97. D-fructose transport via diffusion (extracellular to periplasm) (FRUtex)
   D-Fructose [extracellular space] <-> D-Fructose [periplasm]
   Genes: Y7U_RS01230 or Y7U_RS04825 or Y7U_RS07240 or Y7U_RS11575
   MetaNetX MNXR99663

98. L-asparagine transport via diffusion (extracellular to periplasm) (ASNtex)
   L-Asparagine [extracellular space] <-> L-Asparagine [periplasm]
   Genes: Y7U_RS01230 or Y7U_RS04825 or Y7U_RS07240 or Y7U_RS11575
   MetaNetX MNXR96069

99. D-galactonate transport via diffusion (extracellular to periplasm) (GALCTNtex)
   D-Galactonate [extracellular space] <-> D-Galactonate [periplasm]
   Genes: Y7U_RS01230 or Y7U_RS04825 or Y7U_RS07240 or Y7U_RS11575
   MetaNetX MNXR99961

100. D-galactarte transport via diffusion (extracellular to periplasm) (GALCTtex)
   D-Galactarate [extracellular space] <-> D-Galactarate [periplasm]
   Genes: Y7U_RS01230 or Y7U_RS04825 or Y7U_RS07240 or Y7U_RS11575
   Rhea 28478, 28480; MetaNetX MNXR99963

101. Arsenite transport via diffusion (extracellular to periplasm) (ASO3tex)
   Arsenite [extracellular space] <-> Arsenite [periplasm]
   Genes: Y7U_RS01230 or Y7U_RS04825 or Y7U_RS07240 or Y7U_RS11575
   MetaNetX MNXR96073

102. L-fucose transport via diffusion (extracellular to periplasm) (FUCtex)
   L-Fucose [extracellular space] <-> L-Fucose [periplasm]
   Genes: Y7U_RS01230 or Y7U_RS04825 or Y7U_RS07240 or Y7U_RS11575
   MetaNetX MNXR99704

103. Pyruvate transport via diffusion (extracellular to periplasm) (PYRtex)
   Pyruvate [extracellular space] <-> Pyruvate [periplasm]
   Genes: Y7U_RS01230 or Y7U_RS04825 or Y7U_RS07240 or Y7U_RS11575
   MetaNetX MNXR103384

104. Quinate transport via diffusion (extracellular to periplasm) (QUIN2tex)
   Quinate [extracellular space] <-> Quinate [periplasm]
   Genes: Y7U_RS11575 or Y7U_RS07240 or Y7U_RS01230 or Y7U_RS04825
   Rhea 35197, 35195; MetaNetX MNXR103397

105. D-sorbitol transport via diffusion (extracellular to periplasm) (SBTtex)
   D-Sorbitol [extracellular space] <-> D-Sorbitol [periplasm]
   Genes: Y7U_RS01230 or Y7U_RS04825 or Y7U_RS07240 or Y7U_RS11575
   MetaNetX MNXR104288

106. Cadmium (Cd+2) transport via diffusion (extracellular to periplasm) (CD2tex)
   Cadmium [extracellular space] <-> Cadmium [periplasm]
   Genes: Y7U_RS01230 or Y7U_RS04825 or Y7U_RS07240 or Y7U_RS11575
   Rhea 28709, 28708; MetaNetX MNXR96499

107. Fumarate transport via diffusion (extracellular to periplasm) (FUMtex)
   Fumarate [extracellular space] <-> Fumarate [periplasm]
   Genes: Y7U_RS01230 or Y7U_RS04825 or Y7U_RS07240 or Y7U_RS11575
   MetaNetX MNXR99715

108. Fusidic acid transport via diffusion (extracellular to periplasm) (FUSAtex)
   Fusidic acid [extracellular space] <-> Fusidic acid [periplasm]
   Genes: Y7U_RS07240 or Y7U_RS11575 or Y7U_RS04825 or Y7U_RS01230
   Rhea 35106, 35105; MetaNetX MNXR99717

109. Thiocyanate transport via diffusion (extracellular to periplasm) (TCYNTtex)
   Thiocyanate [extracellular space] <-> Thiocyanate [periplasm]
   Genes: Y7U_RS01230 or Y7U_RS04825 or Y7U_RS07240 or Y7U_RS11575
   MetaNetX MNXR104749

110. Melibiose transport via diffusion (extracellular to periplasm) (MELIBtex)
   Melibiose [extracellular space] <-> Melibiose [periplasm]
   Genes: Y7U_RS01230 or Y7U_RS04825 or Y7U_RS07240 or Y7U_RS11575
   MetaNetX MNXR138589

111. Galactitol transport via diffusion (extracellular to periplasm) (GALTtex)
   Galactitol [extracellular space] <-> Galactitol [periplasm]
   Genes: Y7U_RS01230 or Y7U_RS04825 or Y7U_RS07240 or Y7U_RS11575
   Rhea 33146, 33144; MetaNetX MNXR100019

112. S-methyl-L-methionine transport via diffusion (extracellular to periplasm) (MMETtex)
   S-Methyl-L-methionine [extracellular space] <-> S-Methyl-L-methionine [periplasm]
   Genes: Y7U_RS01230 or Y7U_RS04825 or Y7U_RS07240 or Y7U_RS11575
   MetaNetX MNXR101659

113. D-galacturonate transport via diffusion (extracellular to periplasm) (GALURtex)
   D-Galacturonate [extracellular space] <-> D-Galacturonate [periplasm]
   Genes: Y7U_RS01230 or Y7U_RS04825 or Y7U_RS07240 or Y7U_RS11575
   MetaNetX MNXR100021

114. Mannitol transport via diffusion (extracellular to periplasm) (MNLtex)
   D-Mannitol [extracellular space] <-> D-Mannitol [periplasm]
   Genes: Y7U_RS01230 or Y7U_RS04825 or Y7U_RS07240 or Y7U_RS11575
   MetaNetX MNXR101678

115. D-galactose transport via diffusion (extracellular to periplasm) (GALtex)
   D-Galactose [extracellular space] <-> D-Galactose [periplasm]
   Genes: Y7U_RS01230 or Y7U_RS04825 or Y7U_RS07240 or Y7U_RS11575
   Rhea 34918, 34917; MetaNetX MNXR100025

116. D-glucose 1-phosphate transport via diffusion (G1Ptex)
   D-Glucose 1-phosphate [extracellular space] <-> D-Glucose 1-phosphate [periplasm]
   Genes: Y7U_RS01230 or Y7U_RS04825 or Y7U_RS07240 or Y7U_RS11575
   MetaNetX MNXR99849

117. Methanol transport via diffusion (extracellular to periplasm) (MEOHtex)
   Methanol [extracellular space] <-> Methanol [periplasm]
   Genes: Y7U_RS07240 or Y7U_RS04825 or Y7U_RS11575 or Y7U_RS01230
   Rhea 34873, 34872; MetaNetX MNXR101464

118. Ribose 5-phosphate transport via diffusion (extracellular to periplasm) (R5Ptex)
   Alpha-D-Ribose 5-phosphate [extracellular space] <-> Alpha-D-Ribose 5-phosphate [periplasm]
   Genes: Y7U_RS01230 or Y7U_RS04825 or Y7U_RS07240 or Y7U_RS11575
   MetaNetX MNXR103411

119. L-aspartate transport via diffusion (extracellular to periplasm) (ASPtex)
   L-Aspartate [extracellular space] <-> L-Aspartate [periplasm]
   Genes: Y7U_RS01230 or Y7U_RS04825 or Y7U_RS07240 or Y7U_RS11575
   MetaNetX MNXR96107

120. Selenate transport via diffusion (extracellular to periplasm) (SELtex)
   Selenate [extracellular space] <-> Selenate [periplasm]
   Genes: Y7U_RS07240 or Y7U_RS04825 or Y7U_RS11575 or Y7U_RS01230
   Rhea 34889, 34887; MetaNetX MNXR104327

121. D-glucosamine 6-phosphate transport via diffusion (extracellular to periplasm) (GAMAN6Ptex)
   D-Glucosamine 6-phosphate [extracellular space] <-> D-Glucosamine 6-phosphate [periplasm]
   Genes: Y7U_RS01230 or Y7U_RS04825 or Y7U_RS07240 or Y7U_RS11575
   MetaNetX MNXR100031

122. Manganese (Mn+2) transport via diffusion (extracellular to periplasm) (MNtex)
   Manganese [extracellular space] <-> Manganese [periplasm]
   Genes: Y7U_RS01230 or Y7U_RS04825 or Y7U_RS07240 or Y7U_RS11575
   Rhea 28702, 28699; MetaNetX MNXR101670

123. D-methionine transport via diffusion (extracellular to periplasm) (METDtex)
   D-Methionine [extracellular space] <-> D-Methionine [periplasm]
   Genes: Y7U_RS01230 or Y7U_RS04825 or Y7U_RS07240 or Y7U_RS11575
   Rhea 34913, 34912; MetaNetX MNXR101473

124. L-methionine S-oxide diffusion (extracellular) (METSOX1tex)
   L-Methionine Sulfoxide [extracellular space] <-> L-Methionine Sulfoxide [periplasm]
   Genes: Y7U_RS01230 or Y7U_RS04825 or Y7U_RS07240 or Y7U_RS11575
   MetaNetX MNXR101483

125. Glycero-3-phosphocholine transport via diffusion (extracellular to periplasm) (G3PCtex)
   Sn-Glycero-3-phosphocholine [extracellular space] <-> Sn-Glycero-3-phosphocholine [periplasm]
   Genes: Y7U_RS01230 or Y7U_RS04825 or Y7U_RS07240 or Y7U_RS11575
   Rhea 32912, 32911; MetaNetX MNXR99874

126. D-glucosamine transport via diffusion (extracellular to periplasm) (GAMtex)
   D-Glucosamine [extracellular space] <-> D-Glucosamine [periplasm]
   Genes: Y7U_RS01230 or Y7U_RS04825 or Y7U_RS07240 or Y7U_RS11575
   MetaNetX MNXR100035

127. Gamma-butyrobetaine transport via diffusion (extracellular to periplasm) (GBBTNtex)
   Gamma-butyrobetaine [extracellular space] <-> Gamma-butyrobetaine [periplasm]
   Genes: Y7U_RS01230 or Y7U_RS04825 or Y7U_RS07240 or Y7U_RS11575
   Rhea 32838, 32837; MetaNetX MNXR100053

128. Molybdate transport via diffusion (extracellular to periplasm) (MOBDtex)
   Molybdate [extracellular space] <-> Molybdate [periplasm]
   Genes: Y7U_RS01230 or Y7U_RS04825 or Y7U_RS07240 or Y7U_RS11575
   Rhea 34909, 34907; MetaNetX MNXR101690

129. L-Cysteinylglycine transport via diffusion (extracellular to periplasm) (CGLYtex)
   Cys Gly [extracellular space] <-> Cys Gly [periplasm]
   Genes: Y7U_RS01230 or Y7U_RS04825 or Y7U_RS07240 or Y7U_RS11575
   MetaNetX MNXR96658

130. L-methionine R-oxide diffusion (extracellular) (METSOX2tex)
   L-methionine-R-sulfoxide [extracellular space] <-> L-methionine-R-sulfoxide [periplasm]
   Genes: Y7U_RS01230 or Y7U_RS04825 or Y7U_RS07240 or Y7U_RS11575
   MetaNetX MNXR138593

131. Beta-alanine transport via diffusion (extracellular to periplasm) (BALAtex)
   Beta-Alanine [extracellular space] <-> Beta-Alanine [periplasm]
   Genes: Y7U_RS01230 or Y7U_RS04825 or Y7U_RS07240 or Y7U_RS11575
   MetaNetX MNXR95682

132. Ribose transport via diffusion (extracellular to periplasm) (RIBtex)
   D-Ribose [extracellular space] <-> D-Ribose [periplasm]
   Genes: Y7U_RS01230 or Y7U_RS04825 or Y7U_RS07240 or Y7U_RS11575
   MetaNetX MNXR104036

133. L-methionine transport via diffusion (extracellular to periplasm) (METtex)
   L-Methionine [extracellular space] <-> L-Methionine [periplasm]
   Genes: Y7U_RS01230 or Y7U_RS04825 or Y7U_RS07240 or Y7U_RS11575
   MetaNetX MNXR101493

134. Glycero-3-phosphoethanolamine transport via diffusion (extracellular to periplasm) (G3PEtex)
   Sn-Glycero-3-phosphoethanolamine [extracellular space] <-> Sn-Glycero-3-phosphoethanolamine [periplasm]
   Genes: Y7U_RS04825 or Y7U_RS07240 or Y7U_RS11575 or Y7U_RS01230
   MetaNetX MNXR99884

135. Magnesium (Mg+2) transport via diffusion (extracellular to periplasm) (MG2tex)
   Magnesium [extracellular space] <-> Magnesium [periplasm]
   Genes: Y7U_RS01230 or Y7U_RS04825 or Y7U_RS07240 or Y7U_RS11575
   Rhea 29827, 29828; MetaNetX MNXR101507

136. L-serine transport via diffusion (extracellular to periplasm) (SERtex)
   L-Serine [extracellular space] <-> L-Serine [periplasm]
   Genes: Y7U_RS01230 or Y7U_RS04825 or Y7U_RS07240 or Y7U_RS11575
   Rhea 35033, 35034; MetaNetX MNXR104354